SynGO synapse annotation of Ppp3ca
Organism: Mus musculus
Type: Gene Ontology causal activity model
Rationale: Authors generated a transgenic mice expressing the auto inhibitory domain in the C terminus of CNAalpha with the rtTA system. These animals were crossed with mice expressing rtTA in neurons under the control of the CaMKIIalpha promoter. Treatment with doxycycline induced the expression of the inhibitory domain of CN and decreased the CN activity in hippocampus and cortex. Induction of LTP in the Schaffer collateral pathway from hippocampal slices prepared from those mice revealed increased LTP compared to control, in agreement with a role of CN works as an antagonist of LTP. This effect was dependent on PKA activity. Because PPF, which is an index of release probability, was facilitated in mutant animals, the effect on LTP is believed to be caused by postsynaptic mechanisms. The enhancement of LTP was also reproduced in vivo using anesthetized and awake mice. In this case, LTP was assessed in the Schaffer collateral pathway but also in dentate gyrus.. Experimental description: From M&M: "Generation of Transgenic Mice: A founder carrying the tetO-AI transgene was crossed to C57Bl/6J then to CaMKII promoter-rtTA animals (Mansuy et al., 1998b)". "Field potential recordings from area CA1 of mouse hip- pocampal slices were performed as previously described (Winder et al., 1998)."

Annotated activities:
1. activity of Ppp3ca [field potential recording, knockout: PMID 11257222]
   part of: postsynaptic modulation of chemical synaptic transmission (occurs in glutamatergic synapse (part of hippocampal formation)) [PMID 11257222]

2. activity of Ppp3ca [field potential recording, knockout: PMID 11257222]
   part of: postsynaptic modulation of chemical synaptic transmission (occurs in Schaffer collateral - CA1 synapse) [PMID 11257222]

Gene products: Ppp3ca